Organism: Homo sapiens
EC: 2.7.7.6, 3.1.13.-, 2.7.7.48
Location: Nucleus
General function: Involved in DNA binding
Specific function: DNA-dependent RNA polymerase catalyzes the transcription of DNA into RNA using the four ribonucleoside triphosphates as substrates. Largest and catalytic component of RNA polymerase II which synthesizes mRNA precursors and many functional non-coding RNAs. Forms the polymerase active center together with the second largest subunit. Pol II is the central component of the basal RNA polymerase II transcription machinery. It is composed of mobile elements that move relative to each other. RPB1 is part of the core element with the central large cleft, the clamp element that moves to open and close the cleft and the jaws that are thought to grab the incoming DNA template. At the start of transcription, a single stranded DNA template strand of the promoter is positioned within the central active site cleft of Pol II. A bridging helix emanates from RPB1 and crosses the cleft near the catalytic site and is thought to promote translocation of Pol II by acting as a ratchet that moves the RNA-DNA hybrid through the active site by switching from straight to bent conformations at each step of nucleotide addition. During transcription elongation, Pol II moves on the template as the transcript elongates. Elongation is influenced by the phosphorylation status of the C-terminal domain (CTD) of Pol II largest subunit (RPB1), which serves as a platform for assembly of factors that regulate transcription initiation, elongation, termination and mRNA processing. Acts as a RNA-dependent RNA polymerase when associated with small delta antigen of Hepatitis delta virus, acting both as a replicate and transcriptase for the viral RNA circular genome.
Domains: RNA_pol_Rpb1_1 (PF04997), RNA_pol_Rpb1_2 (PF00623), RNA_pol_Rpb1_3 (PF04983), RNA_pol_Rpb1_4 (PF05000), RNA_pol_Rpb1_5 (PF04998), RNA_pol_Rpb1_6 (PF04992), RNA_pol_Rpb1_7 (PF04990), RNA_pol_Rpb1_R (PF05001)

Reactions
Nucleoside triphosphate + RNA(n) = Pyrophosphate + RNA(n + 1) (experimental data)
reaction R00435 (experimental data)
reaction R00441 (experimental data)
reaction R00442 (experimental data)
reaction R00443 (experimental data)

Associated metabolites
Magnesium; Cytidine triphosphate; Pyrophosphate; Uridine triphosphate; Adenosine triphosphate; Guanosine triphosphate; Phosphate; Thymidine 5'-triphosphate

Pathways
Epstein-Barr virus infection (map05169); Herpes simplex virus 1 infection (map05168); Huntington disease (map05016); Purine metabolism (map00230); Pyrimidine metabolism (map00240); RNA polymerase (map03020)

Gene Ontology
Biological process: regulation of transcription, DNA-dependent; viral reproduction; transcription initiation from RNA polymerase II promoter; positive regulation of viral transcription; transcription elongation from RNA polymerase II promoter; mRNA splicing, via spliceosome; protein phosphorylation; transcription-coupled nucleotide-excision repair; 7-methylguanosine mRNA capping
Cellular component: DNA-directed RNA polymerase II, core complex
Component: dna-directed rna polymerase ii, core complex; intracellular organelle part; nucleoplasm part; nuclear part; organelle part
Function: catalytic activity; dna binding; binding; transferase activity; transferase activity, transferring phosphorus-containing groups; nucleic acid binding; nucleotidyltransferase activity; rna polymerase activity; dna-directed rna polymerase activity
Molecular function: DNA binding; DNA-directed RNA polymerase activity; RNA-directed RNA polymerase activity; metal ion binding
Process: transcription; cellular macromolecule biosynthetic process; macromolecule biosynthetic process; transcription, dna-dependent; biosynthetic process; transcription from rna polymerase ii promoter; metabolic process

References
PMID 15489334, PMID 15592455, PMID 18669648, PMID 19690332, PMID 15302935, PMID 18187866, PMID 19413330, PMID 16625196, PMID 9852112, PMID 1542581, PMID 7622068, PMID 9671816, PMID 10393184, PMID 10454543, PMID 12381297, PMID 12376575, PMID 14684736, PMID 15992770, PMID 16118227, PMID 16314571, PMID 16491129, PMID 18533109, PMID 18550522, PMID 18032511, PMID 17157258

Protein: DNA-directed RNA polymerase II subunit RPB1 (gene POLR2A, UniProt P24928, HMDBP00739, locus 17p13.1); also called DNA-directed RNA polymerase II subunit A, DNA-directed RNA polymerase III largest subunit, RNA polymerase II subunit B1, RNA-directed RNA polymerase II subunit RPB1